# Transferred to 1.14.14.36
EC 1.14.13.41
Class: Oxidoreductases > Acting on paired donors, with incorporation or reduction of molecular oxygen > With NADH or NADPH as one donor, and incorporation of one atom of oxygen into the other donor

Comment:
Transferred entry: tyrosine N-monooxygenase. Now EC 1.14.14.36, tyrosine N-monooxygenase

History:
EC 1.14.13.41 created 1992, modified 2001, modified 2005, deleted 2016
